EC 1.23.1.2: (+)-lariciresinol reductase (BRENDA)
Reaction: (-)-secoisolariciresinol + NADP+ = (+)-lariciresinol + NADPH + H+
Class: Oxidoreductases > Reducing C-O-C group as acceptor > With NADH or NADPH as donor
Synonyms: (+)-lariciresinol reductase, (+)-pinoresinol-(+)-lariciresinol reductase, (+)-pinoresinol/(+)-lariciresinol, (+)-pinoresinol/(+)-lariciresinol reductase, pinoresinol-lariciresinol reductase, pinoresinol/lariciresinol reductase, PLR, PLR-La1, PLR-Lc1, PLR-Lu2, PLR-Tp2, PLR1, RR-pinoresinol-RR-lariciresinol reductase
MetaCyc pathways: justicidin B biosynthesis; matairesinol biosynthesis

Protein in Forsythia x intermedia: studied in [Vassao 2007, Dinkova-Kostova 1996]; variant Lynwood Gold [Chu 1993, Katayama 1992]
Substrates and products in Forsythia x intermedia: (+)-lariciresinol + NADPH + H+ -> secoisolariciresinol + NADP+ [Vassao 2007]; medioresinol + NADPH + H+ -> ? + NADP+ [Vassao 2007]; sesamin is not reduced by the enzyme [Vassao 2007]; syringaresinol + NADPH + H+ -> ? + NADP+ [Vassao 2007]; (+)-lariciresinol + NADPH + H+ -> (-)-secoisolariciresinol + NADP+ (the enzyme abstracts the 4 pro-R hydrogen form NADPH (but not the 4 pro-S hydrogen)) [Chu 1993]; (+)-lariciresinol + NADPH + H+ -> (-)-secoisolariciresinol + NADP+ [Dinkova-Kostova 1996, Katayama 1992]; (-)-pinoresinol does not serve as substrate [Katayama 1992]
Cofactors in Forsythia x intermedia: NADPH (dependent on) [Dinkova-Kostova 1996, Katayama 1992]
Specific activity in Forsythia x intermedia: 131.4 µmol/min/mg (using (+)-secoisolariciresinol and [4R]-NADPH as substrates, at pH 8.0 and 30°C) [Chu 1993]; 0.000083 µmol/min/mg (crude extract, at pH 7.4 and 30°C) [Dinkova-Kostova 1996]; 0.255 µmol/min/mg (after 3060fold purification, at pH 7.4 and 30°C) [Dinkova-Kostova 1996]
Function in Forsythia x intermedia: metabolism ((+)-pinoresinol/(+)-lariciresinol reductase is a pivotal branchpoint enzyme in lignan biosynthesis) [Dinkova-Kostova 1996]
Source tissue in Forsythia x intermedia: stem [Chu 1993, Dinkova-Kostova 1996]
Subunits in Forsythia x intermedia: monomer or dimer (x * 35000-36000, SDS-PAGE) [Dinkova-Kostova 1996]; monomer or dimer (x * 39400, calculated from amino acid sequence) [Dinkova-Kostova 1996]
Molecular weight in Forsythia x intermedia: 39400 Da (x * 39400, calculated from amino acid sequence) [Dinkova-Kostova 1996]; 59000 Da (gel filtration) [Dinkova-Kostova 1996]
pH optimum in Forsythia x intermedia: 7.4 [Dinkova-Kostova 1996]
Temperature optimum in Forsythia x intermedia: 30 °C [Dinkova-Kostova 1996]
pI in Forsythia x intermedia: 5.7 (isoelectric focusing) [Dinkova-Kostova 1996]; 7.1 (calculated from amino acid sequence) [Dinkova-Kostova 1996]
Cloning in Forsythia x intermedia: expressed in Escherichia coli Nova-Blue cells [Dinkova-Kostova 1996]
Purification in Forsythia x intermedia: ammonium sulfate precipitation and Affi-Gel Blue Gel column chromatography [Chu 1993]; ammonium sulfate fractionation, Affinity Blue Gel filtration, phenyl Sepharose column chromatography, hydroxyapatite column chromatography, 2,5 ADP-Sepharose column chromatography, Affinity-Yellow gel filtration, and Superose 12 gel filtration [Dinkova-Kostova 1996]
Names used in Forsythia x intermedia: pinoresinol-lariciresinol reductase [Vassao 2007, Chu 1993]; PLR1 [Vassao 2007, Chu 1993]; (+)-lariciresinol reductase [Chu 1993]; (+)-pinoresinol-(+)-lariciresinol reductase [Chu 1993]; (+)-pinoresinol/(+)-lariciresinol reductase [Chu 1993, Dinkova-Kostova 1996]; pinoresinol/lariciresinol reductase [Chu 1993]; PLR [Dinkova-Kostova 1996]

Protein in Linum usitatissimum: PLR_Lu2 (E6Y2X0) [Hemmati 2010]; PLR_Lu2 (E6Y2X0) (cv. Barbara) [Corbin 2017]
Natural substrates and products in Linum usitatissimum: (+)-pinoresinol + NADPH + H+ -> (+)-lariciresinol + NADP+ [Corbin 2017]
Substrates and products in Linum usitatissimum: (+)-lariciresinol + NADPH + H+ -> (-)-secoisolariciresinol + NADP+ [Hemmati 2010]; (+)-pinoresinol is successively converted into (-+)-lariciresinol and further into (-)-secoisolariciresinol by bifunctional enzyme PrR2, cf. EC 1.23.1.1 [Corbin 2017]
Cofactors in Linum usitatissimum: NADPH [Hemmati 2010, Corbin 2017]
Function in Linum usitatissimum: metabolism (the enzyme is involved in the biosynthetic pathway of lignans in flax Linum usitatissimum, overview) [Corbin 2017]; analysis of transcriptional regulation of the LuPLR2 gene from flax, overview. Spatiotemporal LuPLR2 gene expression pattern in relation to yatein biosynthesis [Corbin 2017]; physiological function (LuPLR2 is involved in the early steps of (-)-secoisolariciresinol ((-)-SECO) biosynthesis and derived lignans (yatein, hinokinin, bursehernin, thujaplicatin, and matairesinol dimethyl ether) accumulated mainly in leaves. In vivo involvement of the LuPLR2 gene in the biosynthesis of (-)-yatein accumulated in flax leaves. The enzyme expression is correlated to yatein, a lignan, accumulation in plant leaves. Lignans are probably involved in plant defense mechanisms and given the presence of several cis-regulatory elements potentially involved in the plant defense response revealed by the in silico analysis of LuPLR2, presence of two MYB-binding sites in LuPLR2) [Corbin 2017]
Expression in Linum usitatissimum: analysis of transcriptional regulation of the LuPLR2 gene from flax by a PCR walking strategy, overview [Corbin 2017]; up-regulated (methyljasmonate triggers the expression of LuPLR2 leading to an over-accumulation of yatein, while salicylic acid fails to act strongly on the expression of this gene and yatein accumulation is not stimulated. LuPLR2 gene expression shows an increase in wounded plants, LuPLR2 gene expression is induced in wounded leaves compared to the control, cis-elements, responsible for gene expression in response to stress, are located in separate portions of the LuPLR2 promoter. LuPLR2 expression and yatein production are increased by methyl jasmonate and wounding) [Corbin 2017]
Localisation in Linum usitatissimum: cell surface [Corbin 2017]; identification of subcellular location of LuPLR2-derived lignan biosynthesis transgenic tobacco mesophyll cells that express LuPLR2-eGFP fusion proteins, LuPLR2 gene expression analysis [Corbin 2017]
Source tissue in Linum usitatissimum: leaf (highest expression) [Hemmati 2010]; root [Hemmati 2010, Corbin 2017]; seed [Hemmati 2010]; stem [Hemmati 2010, Corbin 2017]; leaf (especially young leaves) [Corbin 2017]; quantitative RT-PCR expression analysis of LuPLR1 and LuPLR2 expressions in leaves and seeds, steady-state level of LuPLR1 mRNA in leaf tissues. Spatiotemporal LuPLR2 gene expression pattern in relation to yatein biosynthesis. The LuPLR2 gene encoding the second PLR isoform is highly expressed in vegetative tissue with highest levels in young leaves and to a lesser extent in old leaves and stem [Corbin 2017]; seed (low expression level of isozyme PLR2) [Corbin 2017]
Variants in Linum usitatissimum: isozyme LuPLR2 overexpression in Linum usitatissimum plants causes yatein accumulation. The deletion of the region from -473 to -170, containing four putative-binding sites for the WRKY transcription factor involved in the response to wounding or elicitors, results in a complete loss of the response to both methyljasmonate treatment and wounding. A significant decrease in the LuPLR2 gene expression is caused by the deletion of the region from -826 to -473, which contains two putative two binding sites for the WRKY transcription factor, involved in the plant defense response, overview. The four regions, among known cis-motifs from plants, reveal the presence of two MYB-binding sites [Corbin 2017]
Cloning in Linum usitatissimum: gene PLR2, recombinant expression of N-terminal and C-terminal fusions of LuPLR2 with EGFP or GUS in transgenic tobacco mesophyll cells, and LuPLR2 overexpression in transgenic flax plants, via transformation by Agrobacterium tumefaciens strain GV3101, quantitative RT-PCR expression analysis of LuPLR1 and LuPLR2 expressions in leaves and seeds, subcloning in Escherichia coli strain HB101. cis-Elements, responsible for gene expression in response to stress, are located in separate portions of the LuPLR2 promoter, presence of two MYB-binding sites. Quantitative RT-PCR expression analysis of LuPLR2 in transgenic seedlings, analysis of the transcriptional regulation of the LuPLR2 gene [Corbin 2017]
Names used in Linum usitatissimum: PLR-Lu2 [Hemmati 2010]; RR-pinoresinol-RR-lariciresinol reductase [Hemmati 2010]; bifunctional pinoresinol-lariciresinol reductase 2 (UniProt) [Corbin 2017]; LuPLR2 [Corbin 2017]; cf. EC 1.23.1.1 [Corbin 2017]; pinoresinol-lariciresinol reductase-2 [Corbin 2017]; PLR2 [Corbin 2017]

Protein in Arabidopsis thaliana: PRR2 (Q9SVP6) [Zhao 2015]
Natural substrates and products in Arabidopsis thaliana: (+)-lariciresinol + NADPH + H+ -> (-)-secoisolariciresinol + NADP+ [Zhao 2015]; (+)-pinoresinol is successively converted into (-+)-lariciresinol and further into (-)-secoisolariciresinol by bifunctional enzyme PrR2, cf. EC 1.23.1.1. The pinoresinol reductase shows only weak activity toward lariciresinol [Zhao 2015]
Cofactors in Arabidopsis thaliana: NADPH [Zhao 2015]
Function in Arabidopsis thaliana: metabolism (pinoresinol is successively converted into lariciresinol and secoisolariciresinol by PrR. Secoisolariciresinol is glycosylated to secoisolariciresinol diglucoside (SDG). PLR has enantiomeric control on the lignan biosynthetic pathway) [Zhao 2015]; physiological function (pinoresinol reductase catalyzes the conversion of the lignan pinoresinol to lariciresinol in Arabidopsis thaliana, where it is encoded by two genes, PrR1 and PrR2, that appear to act redundantly. The isozyme PrR2 is responsible for the synthesis of the enantiomer (-)-secoisolariciresinol) [Zhao 2015]
Source tissue in Arabidopsis thaliana: PrR2 expression is barely detectable in stems [Zhao 2015]
Variants in Arabidopsis thaliana: isozyme mutant prr2-1, SALK_123621 [Zhao 2015]
Cloning in Arabidopsis thaliana: gene PrP2, gene co-expression networks for Arabidopsis thaliana PrR1 and PrR2, overview. PrR2 expression clusters with a different set of genes, not involved in secondary cell wall biosynthesis [Zhao 2015]
Names used in Arabidopsis thaliana: bi-functional pinoresinol/lariciresinol reductase [Zhao 2015]; cf. EC 1.23.1.1 [Zhao 2015]; pinoresinol reductase [Zhao 2015]; pinoresinol reductase 2 [Zhao 2015]; PLR [Zhao 2015]; PrR2 [Zhao 2015]

Protein in Linum corymbulosum: PLR_Lc1 (B5KRH5) [Bayindir 2008]
Substrates and products in Linum corymbulosum: (+)-lariciresinol + NADPH + H+ -> (-)-secoisolariciresinol + NADP+ [Bayindir 2008]
Cofactors in Linum corymbulosum: NADPH [Bayindir 2008]
Function in Linum corymbulosum: metabolism (the enzyme participates in (-)-hinokinin biosynthesis in Linum corymbulosum by the first of the two hypothetical pathways via (-)-secoisolariciresinol) [Bayindir 2008]
Source tissue in Linum corymbulosum: hairy root [Bayindir 2008]
Subunits in Linum corymbulosum: x * 36400, calculated from amino acid sequence [Bayindir 2008]
Molecular weight in Linum corymbulosum: 36400 Da (x * 36400, calculated from amino acid sequence) [Bayindir 2008]
Names used in Linum corymbulosum: pinoresinol-lariciresinol reductase [Bayindir 2008]; PLR-Lc1 [Bayindir 2008]

Protein in Sphingobium sp. SYK-6: G2IMF2 [Tamura 2014]
Natural substrates and products in Sphingobium sp. SYK-6: (+)-lariciresinol + NADPH + H+ -> (-)-secoisolariciresinol + NADP+ [Tamura 2014]; (-+)-pinoresinol is successively converted into (-+)-lariciresinol and (-+)-secoisolariciresinol by enzyme PinZ [Tamura 2014]
Cofactors in Sphingobium sp. SYK-6: NADPH [Tamura 2014]
Function in Sphingobium sp. SYK-6: physiological function (recombinant expression of gene pinZ in Arabidopsis thaliana causes dynamic metabolic changes in stems, but not in roots and leaves. Expression of pinZ influenced the metabolisms of lignan and glucosinolates but not so much of neolignans such as guaiacylglycerol-8-O-4'-feruloyl ethers) [Tamura 2014]
pH optimum in Sphingobium sp. SYK-6: 7.5 (assay at) [Tamura 2014]
Cloning in Sphingobium sp. SYK-6: gene pinZ, recombinant expression in Arabidopsis thaliana under the control of the cauliflower mosaic virus 35S promoter, pinZ expression causes dynamic metabolic changes in stems, but not in roots and leaves. Accumulation of the glucoside of secoisolariciresinol appears to be elevated in the transgenic plant. Expression of pinZ influenced the metabolisms of lignan and glucosinolates but not so much of neolignans such as guaiacylglycerol-8-O-4'-feruloyl ethers, recombinant enzyme tissue expression pattern in plant seedlings [Tamura 2014]
Names used in Sphingobium sp. SYK-6: cf. EC 1.23.1.3, Ec 1.23.1.1, and EC 1.23.1.4 [Tamura 2014]; pinoresinol reductase [Tamura 2014]

Protein in Thuja plicata: studied in [Fujita 1999]
Substrates and products in Thuja plicata: (+)-lariciresinol + NADPH + H+ -> (-)-secoisolariciresinol + NADP+ [Fujita 1999]; no activity with (-)-lariciresinol [Fujita 1999]
Cofactors in Thuja plicata: NADPH [Fujita 1999]
Cloning in Thuja plicata: expressed in Escherichia coli Nova Blue cells [Fujita 1999]
Names used in Thuja plicata: pinoresinol-lariciresinol reductase [Fujita 1999]; PLR-Tp2 [Fujita 1999]

Protein in Linum album: PLR1 (Q4R0I0) [von Heimendahl 2005]
Substrates and products in Linum album: (+)-lariciresinol + NADPH + H+ -> (-)-secoisolariciresinol + NADP+ [von Heimendahl 2005]
Cloning in Linum album: expressed in Escherichia coli BL21(DE3)pLysS cells [von Heimendahl 2005]
Purification in Linum album: Ni-NTA column chromatography [von Heimendahl 2005]
Names used in Linum album: pinoresinol-lariciresinol reductase [von Heimendahl 2005]; PLR-La1 [von Heimendahl 2005]

Protein in Enterococcus faecalis: studied in [Xie 2003]
Substrates and products in Enterococcus faecalis: (+)-lariciresinol + NADPH + H+ -> secoisolariciresinol + NADP+ [Xie 2003]
Names used in Enterococcus faecalis: pinoresinol-lariciresinol reductase [Xie 2003]; PLR1 [Xie 2003]

Protein in Enterococcus faecalis PDG-1: studied in [Xie 2003]
Substrates and products in Enterococcus faecalis PDG-1: (+)-lariciresinol + NADPH + H+ -> secoisolariciresinol + NADP+ [Xie 2003]

References:
[Vassao 2007] Vassao, D.; Kim, S.; Milhollan, J.; Eichinger, D.; Davin, L.; Lewis, N. A pinoresinol-lariciresinol reductase homologue from the creosote bush (Larrea tridentata) catalyzes the efficient in vitro conversion of p-coumaryl/coniferyl alcohol esters into the allylphenols chavicol/eugenol, but not the propenylphenols p-anol/isoeug (2007), Arch. Biochem. Biophys., 465, 209-218.
[Chu 1993] Chu, A.; Dinkova, A.; Davin, L.B.; Bedgar, D.L.; Lewis, N.G. Stereospecificity of (+)-pinoresinol and (+)-lariciresinol reductases from Forsythia intermedia (1993), J. Biol. Chem., 268, 27026-27033.
[Fujita 1999] Fujita, M.; Gang, D.R.; Davin, L.B.; Lewis, N.G. Recombinant pinoresinol-lariciresinol reductases from western red cedar (Thuja plicata) catalyze opposite enantiospecific conversions (1999), J. Biol. Chem., 274, 618-627.
[Xie 2003] Xie, L.H.; Akao, T.; Hamasaki, K.; Deyama, T.; Hattori, M. Biotransformation of pinoresinol diglucoside to mammalian lignans by human intestinal microflora, and isolation of Enterococcus faecalis strain PDG-1 responsible for the transformation of (+)-pinoresinol to (+)-lariciresinol (2003), Chem. Pharm. Bull., 51, 508-515.
[Dinkova-Kostova 1996] Dinkova-Kostova, A.T.; Gang, D.R.; Davin, L.B.; Bedgar, D.L.; Chu, A.; Lewis, N.G. (+)-Pinoresinol/(+)-lariciresinol reductase from Forsythia intermedia. Protein purification, cDNA cloning, heterologous expression and comparison to isoflavone reductase (1996), J. Biol. Chem., 271, 29473-29482.
[Katayama 1992] Katayama, T.; Davin, L.B.; Lewis, N.G. An extraordinary accumulation of (-)-pinoresinol in cell-free extracts of Forsythia intermedia: evidence for enantiospecific reduction of (+)-pinoresinol (1992), Phytochemistry, 31, 3875-3881.
[von Heimendahl 2005] von Heimendahl, C.B.; Schaefer, K.M.; Eklund, P.; Sjoeholm, R.; Schmidt, T.J.; Fuss, E. Pinoresinol-lariciresinol reductases with different stereospecificity from Linum album and Linum usitatissimum (2005), Phytochemistry, 66, 1254-1263.
[Bayindir 2008] Bayindir, U.; Alfermann, A.W.; Fuss, E. Hinokinin biosynthesis in Linum corymbulosum Reichenb. (2008), Plant J., 55, 810-820.
[Hemmati 2010] Hemmati, S.; von Heimendahl, C.B.; Klaes, M.; Alfermann, A.W.; Schmidt, T.J.; Fuss, E. Pinoresinol-lariciresinol reductases with opposite enantiospecificity determine the enantiomeric composition of lignans in the different organs of Linum usitatissimum L. (2010), Planta Med., 76, 928-934.
[Tamura 2014] Tamura, M.; Tsuji, Y.; Kusunose, T.; Okazawa, A.; Kamimura, N.; Mori, T.; Nakabayashi, R.; Hishiyama, S.; Fukuhara, Y.; Hara, H.; Sato-Izawa, K.; Muranaka, T.; Saito, K.; Katayama, Y.; Fukuda, M.; Masai, E.; Kajita, S. Successful expression of a novel bacterial gene for pinoresinol reductase and its effect on lignan biosynthesis in transgenic Arabidopsis thaliana (2014), Appl. Microbiol. Biotechnol., 98, 8165-8177 .
[Zhao 2015] Zhao, Q.; Zeng, Y.; Yin, Y.; Pu, Y.; Jackson, L.A.; Engle, N.L.; Martin, M.Z.; Tschaplinski, T.J.; Ding, S.Y.; Ragauskas, A.J.; Dixon, R.A. Pinoresinol reductase 1 impacts lignin distribution during secondary cell wall biosynthesis in Arabidopsis (2015), Phytochemistry, 112, 170-178 .
[Corbin 2017] Corbin, C.; Drouet, S.; Mateljak, I.; Markulin, L.; Decourtil, C.; Renouard, S.; Lopez, T.; Doussot, J.; Lamblin, F.; Auguin, D.; Laine, E.; Fuss, E.; Hano, C. Functional characterization of the pinoresinol-lariciresinol reductase-2 gene reveals its roles in yatein biosynthesis and flax defense response (2017), Planta, 246, 405-420 .